EC 6.1.1.21: histidine--tRNA ligase (part 1 of 2)

Reaction catalysed:
- tRNA(His) + L-histidine + ATP = L-histidyl-tRNA(His) + AMP + diphosphate + H(+)
Other names: histidine translase; histidyl-tRNA synthetase
Class: Ligases (EC 6.-.-.-) > Forming carbon-oxygen bonds (EC 6.1.-.-) > Ligases forming aminoacyl-tRNA and related compounds (EC 6.1.1.-)
Rhea reactions: tRNA(His) + L-histidine + ATP = L-histidyl-tRNA(His) + AMP + diphosphate + H(+) (RHEA:17313)

Swiss-Prot proteins (703 in 691 organisms):
- Acaryochloris marina (strain MBIC 11017): hisS (B0CDA0)
- Acetivibrio thermocellus (strain ATCC 27405 / DSM 1237 / JCM 9322 / NBRC 103400 / NCIMB 10682 / NRRL B-4536 / VPI 7372) (Clostridium thermocellum): hisS (A3DF35)
- Acholeplasma laidlawii (strain PG-8A): hisS (A9NGF8)
- Acidiphilium cryptum (strain JF-5): hisS (A5FX98)
- Acidovorax ebreus (strain TPSY) (Diaphorobacter sp. (strain TPSY)): hisS (B9MFX7)
- Acidovorax sp. (strain JS42): hisS (A1W578)
- Acinetobacter baumannii (strain AB0057): hisS (B7I5G8)
- Acinetobacter baumannii (strain AB307-0294): hisS (B7H068)
- Acinetobacter baumannii (strain ACICU): hisS (B2I3E6)
- Acinetobacter baumannii (strain ATCC 17978 / DSM 105126 / CIP 53.77 / LMG 1025 / NCDC KC755 / 5377): hisS (A3M212)
- Acinetobacter baumannii (strain AYE): hisS (B0V5G6)
- Acinetobacter baumannii (strain SDF): hisS (B0VKR7)
- Acinetobacter baylyi (strain ATCC 33305 / BD413 / ADP1): hisS (Q6FEM2)
- Actinobacillus pleuropneumoniae serotype 7 (strain AP76): hisS (B3GY63)
- Actinobacillus succinogenes (strain ATCC 55618 / DSM 22257 / CCUG 43843 / 130Z): hisS (A6VQX5)
- Aeromonas hydrophila subsp. hydrophila (strain ATCC 7966 / DSM 30187 / BCRC 13018 / CCUG 14551 / JCM 1027 / KCTC 2358 / NCIMB 9240 / NCTC 8049): hisS (A0KJ45)
- Aeromonas salmonicida (strain A449): hisS (A4SP01)
- Aeropyrum pernix (strain ATCC 700893 / DSM 11879 / JCM 9820 / NBRC 100138 / K1): hisS (Q9YEB2)
- Agrobacterium fabrum (strain C58 / ATCC 33970) (Agrobacterium tumefaciens (strain C58)): hisS (Q8UHK4)
- Alcanivorax borkumensis (strain ATCC 700651 / DSM 11573 / NCIMB 13689 / SK2): hisS (Q0VNE1)
- Aliivibrio fischeri (strain ATCC 700601 / ES114) (Vibrio fischeri): hisS (Q5E771)
- Aliivibrio fischeri (strain MJ11) (Vibrio fischeri): hisS (B5FAX3)
- Alkalilimnicola ehrlichii (strain ATCC BAA-1101 / DSM 17681 / MLHE-1): hisS (Q0A986)
- Alkaliphilus oremlandii (strain OhILAs) (Clostridium oremlandii (strain OhILAs)): hisS (A8MGM7)
- Alteromonas mediterranea (strain DSM 17117 / CIP 110805 / LMG 28347 / Deep ecotype): hisS (B4RV88)
- Anaeromyxobacter dehalogenans (strain ATCC BAA-258 / DSM 21875 / 2CP-1): hisS (B8JBF6)
- Anaeromyxobacter sp. (strain K): hisS (B4UEL3)
- Anaplasma marginale (strain Florida): hisS (B9KHM7)
- Anaplasma marginale (strain St. Maries): hisS (Q5PBP9)
- Anaplasma phagocytophilum (strain HZ): hisS (Q2GLK4)
- Anoxybacillus flavithermus (strain DSM 21510 / WK1): hisS (B7GFR0)
- Antonospora locustae (Microsporidian parasite) (Nosema locustae): Q6E6B4
- Aquifex aeolicus (strain VF5): hisS (O66522)
- Arabidopsis thaliana (Mouse-ear cress): At3g02760 (F4IYF8), At3g46100 (O82413)
- Archaeoglobus fulgidus (strain ATCC 49558 / DSM 4304 / JCM 9628 / NBRC 100126 / VC-16): hisS (O28631)
- Aromatoleum aromaticum (strain DSM 19018 / LMG 30748 / EbN1) (Azoarcus sp. (strain EbN1)): hisS (Q5P7B4)
- Aster yellows witches'-broom phytoplasma (strain AYWB): hisS (Q2NIN2)
- Azoarcus olearius: hisS (A1K3Z0)
- Azobacteroides pseudotrichonymphae genomovar. CFP2: hisS (B6YS23)
- Azotobacter vinelandii (strain DJ / ATCC BAA-1303): hisS (C1DE56)
- Bacillus anthracis: hisS-1 (Q81N41), hisS-2 (Q81LI6)
- Bacillus cereus (strain ATCC 10987 / NRS 248): hisS1 (P62367), hisS2 (P62370)
- Bacillus cereus (strain ATCC 14579 / DSM 31 / CCUG 7414 / JCM 2152 / NBRC 15305 / NCIMB 9373 / NCTC 2599 / NRRL B-3711): hisS-1 (Q81B71), hisS-2 (Q817X7)
- Bacillus cereus (strain ZK / E33L): hisS1 (Q638Q6), hisS2 (Q634E2)
- Bacillus cytotoxicus (strain DSM 22905 / CIP 110041 / 391-98 / NVH 391-98): hisS (A7GT85)
- Bacillus licheniformis (strain ATCC 14580 / DSM 13 / JCM 2505 / CCUG 7422 / NBRC 12200 / NCIMB 9375 / NCTC 10341 / NRRL NRS-1264 / Gibson 46): hisS (Q65GR3)
- Bacillus subtilis (strain 168): hisS (O32039)
- Bacillus thuringiensis subsp. konkukian (strain 97-27): hisS1 (Q6HG86), hisS2 (Q6HDC2)
- Bacillus velezensis (strain DSM 23117 / BGSC 10A6 / LMG 26770 / FZB42) (Bacillus amyloliquefaciens subsp. plantarum): hisS (A7Z751)
- Bacteroides fragilis (strain ATCC 25285 / DSM 2151 / CCUG 4856 / JCM 11019 / LMG 10263 / NCTC 9343 / Onslow / VPI 2553 / EN-2): hisS (Q5LAE0)
- Bacteroides fragilis (strain YCH46): hisS (Q64QS2)
- Bacteroides thetaiotaomicron (strain ATCC 29148 / DSM 2079 / JCM 5827 / CCUG 10774 / NCTC 10582 / VPI-5482 / E50): hisS (Q8A6N7)
- Bartonella bacilliformis (strain ATCC 35685 / KC583 / Herrer 020/F12,63): hisS (A1UTY3)
- Bartonella henselae (strain ATCC 49882 / DSM 28221 / CCUG 30454 / Houston 1) (Rochalimaea henselae): hisS (Q6G289)
- Bartonella quintana (strain Toulouse) (Rochalimaea quintana): hisS (Q6FYU5)
- Bdellovibrio bacteriovorus (strain ATCC 15356 / DSM 50701 / NCIMB 9529 / HD100): hisS (P60913)
- Bifidobacterium animalis subsp. lactis (strain AD011): hisS (B8DU04)
- Bifidobacterium longum (strain NCC 2705): hisS (Q8G864)
- Bifidobacterium longum subsp. infantis (strain ATCC 15697 / DSM 20088 / JCM 1222 / NCTC 11817 / S12): hisS (B7GPS9)
- Blochmanniella floridana: hisS (Q7VRR8)
- Blochmanniella pennsylvanica (strain BPEN): hisS (Q492E1)
- Bordetella avium (strain 197N): hisS (Q2KY92)
- Bordetella bronchiseptica (strain ATCC BAA-588 / NCTC 13252 / RB50) (Alcaligenes bronchisepticus): hisS (Q7WHN1)
- Bordetella parapertussis (strain 12822 / ATCC BAA-587 / NCTC 13253): hisS (Q7W6P7)
- Bordetella pertussis (strain Tohama I / ATCC BAA-589 / NCTC 13251): hisS (Q7VWL1)
- Borrelia garinii subsp. bavariensis (strain ATCC BAA-2496 / DSM 23469 / PBi) (Borreliella bavariensis): hisS (Q662M6)
- Borreliella afzelii (strain PKo) (Borrelia afzelii): hisS (Q0SP28)
- Borreliella burgdorferi (strain ATCC 35210 / DSM 4680 / CIP 102532 / B31) (Borrelia burgdorferi): hisS (O51160)
- Borreliella burgdorferi (strain ZS7) (Borrelia burgdorferi): hisS (B7J168)
- Bos taurus (Bovine): HARS1 (Q2KI84), HARS2 (A5D7V9)
- Bradyrhizobium diazoefficiens (strain JCM 10833 / BCRC 13528 / IAM 13628 / NBRC 14792 / USDA 110): hisS (Q89DI2)
- Brucella abortus (strain 2308): hisS (Q2YIH9)
- Brucella abortus (strain S19): hisS (B2SCY7)
- Brucella abortus biovar 1 (strain 9-941): hisS (Q579Q8)
- Brucella canis (strain ATCC 23365 / NCTC 10854 / RM-666): hisS (A9MDU4)
- Brucella melitensis biotype 1 (strain ATCC 23456 / CCUG 17765 / NCTC 10094 / 16M): hisS (Q8YB45)
- Brucella melitensis biotype 2 (strain ATCC 23457): hisS (C0RKC7)
- Brucella ovis (strain ATCC 25840 / 63/290 / NCTC 10512): hisS (A5VTT4)
- Brucella suis (strain ATCC 23445 / NCTC 10510): hisS (A9WXP3)
- Brucella suis biovar 1 (strain 1330): hisS (Q8FX93)
- Buchnera aphidicola subsp. Acyrthosiphon pisum (strain APS) (Acyrthosiphon pisum symbiotic bacterium): hisS (P57375)
- Buchnera aphidicola subsp. Baizongia pistaciae (strain Bp): hisS (P59482)
- Buchnera aphidicola subsp. Schizaphis graminum (strain Sg): hisS (Q8K9P3)
- Burkholderia ambifaria (strain ATCC BAA-244 / DSM 16087 / CCUG 44356 / LMG 19182 / AMMD) (Burkholderia cepacia (strain AMMD)): hisS (Q0BEW8)
- Burkholderia ambifaria (strain MC40-6): hisS (B1YR43)
- Burkholderia cenocepacia (strain ATCC BAA-245 / DSM 16553 / LMG 16656 / NCTC 13227 / J2315 / CF5610) (Burkholderia cepacia (strain J2315)): hisS (B4EAW8)
- Burkholderia cenocepacia (strain HI2424): hisS (A0K7T5)
- Burkholderia lata (strain ATCC 17760 / DSM 23089 / LMG 22485 / NCIMB 9086 / R18194 / 383): hisS (Q39FR0)
- Burkholderia mallei (strain ATCC 23344): hisS (Q62JW5)
- Burkholderia mallei (strain NCTC 10229): hisS (A2S2A3)
- Burkholderia mallei (strain NCTC 10247): hisS (A3MK74)
- Burkholderia mallei (strain SAVP1): hisS (A1V4K0)
- Burkholderia multivorans (strain ATCC 17616 / 249): hisS (A9AGZ7)
- Burkholderia orbicola (strain AU 1054): hisS (Q1BGX3)
- Burkholderia orbicola (strain MC0-3): hisS (B1JT91)
- Burkholderia pseudomallei (strain 1106a): hisS (A3NVX0)
- Burkholderia pseudomallei (strain 1710b): hisS (Q3JRQ5)
- Burkholderia pseudomallei (strain 668): hisS (A3NA53)
- Burkholderia pseudomallei (strain K96243): hisS (Q63UT2)
- Burkholderia thailandensis (strain ATCC 700388 / DSM 13276 / CCUG 48851 / CIP 106301 / E264): hisS (Q2SWE3)
- Burkholderia vietnamiensis (strain G4 / LMG 22486) (Burkholderia cepacia (strain R1808)): hisS (A4JEN9)
- Caenorhabditis elegans: hars-1 (P34183)
- Caldanaerobacter subterraneus subsp. tengcongensis (strain DSM 15242 / JCM 11007 / NBRC 100824 / MB4) (Thermoanaerobacter tengcongensis): hisS (Q8RAI8)
- Caldicellulosiruptor bescii (strain ATCC BAA-1888 / DSM 6725 / KCTC 15123 / Z-1320) (Anaerocellum thermophilum): hisS (B9MPF7)
- Caldicellulosiruptor saccharolyticus (strain ATCC 43494 / DSM 8903 / Tp8T 6331): hisS (A4XHB0)
- Campylobacter concisus (strain 13826): hisS (A7ZDK1)
- Campylobacter fetus subsp. fetus (strain 82-40): hisS (A0RPD3)
- Campylobacter hominis (strain ATCC BAA-381 / DSM 21671 / CCUG 45161 / LMG 19568 / NCTC 13146 / CH001A): hisS (A7I1U5)
- Campylobacter jejuni (strain RM1221): hisS (Q5HV27)
- Campylobacter jejuni subsp. doylei (strain ATCC BAA-1458 / RM4099 / 269.97): hisS (A7H477)
- Campylobacter jejuni subsp. jejuni serotype O:2 (strain ATCC 700819 / NCTC 11168): hisS (Q9PPF4)
- Campylobacter jejuni subsp. jejuni serotype O:23/36 (strain 81-176): hisS (A1VZB3)
- Campylobacter jejuni subsp. jejuni serotype O:6 (strain 81116 / NCTC 11828): hisS (A8FLH8)
- Campylobacter lari (strain RM2100 / D67 / ATCC BAA-1060): hisS (B9KG88)
- Carboxydothermus hydrogenoformans (strain ATCC BAA-161 / DSM 6008 / Z-2901): hisS (Q3AA16)
- Caulobacter vibrioides (strain ATCC 19089 / CIP 103742 / CB 15) (Caulobacter crescentus): hisS (Q9A2P3)
- Cereibacter sphaeroides (strain ATCC 17023 / DSM 158 / JCM 6121 / CCUG 31486 / LMG 2827 / NBRC 12203 / NCIMB 8253 / ATH 2.4.1.) (Rhodobacter sphaeroides): hisS (Q3IWD2)
- Cereibacter sphaeroides (strain KD131 / KCTC 12085) (Rhodobacter sphaeroides): hisS (B9KU51)
- Chlamydia abortus (strain DSM 27085 / S26/3) (Chlamydophila abortus): hisS (Q5L735)
- Chlamydia caviae (strain ATCC VR-813 / DSM 19441 / 03DC25 / GPIC) (Chlamydophila caviae): hisS (Q824R3)
- Chlamydia felis (strain Fe/C-56) (Chlamydophila felis): hisS (Q252T8)
- Chlamydia muridarum (strain MoPn / Nigg): hisS (Q9PJJ9)
- Chlamydia pneumoniae (Chlamydophila pneumoniae): hisS (Q9Z7P1)
- Chlamydia trachomatis serovar A (strain ATCC VR-571B / DSM 19440 / HAR-13): hisS (Q3KLF4)
- Chlamydia trachomatis serovar D (strain ATCC VR-885 / DSM 19411 / UW-3/Cx): hisS (O84547)
- Chlamydia trachomatis serovar L2 (strain ATCC VR-902B / DSM 19102 / 434/Bu): hisS (B0B8B7)
- Chlamydia trachomatis serovar L2b (strain UCH-1/proctitis): hisS (B0B9Z6)
- Chlorobaculum parvum (strain DSM 263 / NCIMB 8327) (Chlorobium vibrioforme subsp. thiosulfatophilum): hisS (B3QQI7)
- Chlorobaculum tepidum (strain ATCC 49652 / DSM 12025 / NBRC 103806 / TLS) (Chlorobium tepidum): hisS (Q8KFT6)
- Chlorobium chlorochromatii (strain CaD3): hisS (Q3AQK2)
- Chlorobium limicola (strain DSM 245 / NBRC 103803 / 6330): hisS (B3EFA6)
- Chlorobium luteolum (strain DSM 273 / BCRC 81028 / 2530) (Pelodictyon luteolum): hisS (Q3B1Z1)
- Chlorobium phaeobacteroides (strain BS1): hisS (B3ELN3)
- Chlorobium phaeobacteroides (strain DSM 266 / SMG 266 / 2430): hisS (A1BDE6)
- Chlorobium phaeovibrioides (strain DSM 265 / 1930) (Prosthecochloris vibrioformis (strain DSM 265)): hisS (A4SE02)
- Chloroherpeton thalassium (strain ATCC 35110 / GB-78): hisS (B3QS95)
- Christiangramia forsetii (strain DSM 17595 / CGMCC 1.15422 / KT0803) (Gramella forsetii): hisS (A0M0E2)
- Chromobacterium violaceum (strain ATCC 12472 / DSM 30191 / JCM 1249 / CCUG 213 / NBRC 12614 / NCIMB 9131 / NCTC 9757 / MK): hisS (Q7NS89)
- Chromohalobacter israelensis (strain ATCC BAA-138 / DSM 3043 / CIP 106854 / NCIMB 13768 / 1H11) (Chromohalobacter salexigens): hisS (Q1QTK7)
- Clostridioides difficile (strain 630) (Peptoclostridium difficile): hisS (Q183H5)
- Clostridium acetobutylicum (strain ATCC 824 / DSM 792 / JCM 1419 / IAM 19013 / LMG 5710 / NBRC 13948 / NRRL B-527 / VKM B-1787 / 2291 / W): hisS (Q97FJ7)
- Clostridium botulinum (strain 657 / Type Ba4): hisS (C3KTB7)
- Clostridium botulinum (strain ATCC 19397 / Type A): hisS (A7FY04)
- Clostridium botulinum (strain Hall / ATCC 3502 / NCTC 13319 / Type A): hisS (A5I6D6)
- Clostridium botulinum (strain Kyoto / Type A2): hisS (C1FKE6)
- Clostridium botulinum (strain Langeland / NCTC 10281 / Type F): hisS (A7GHS3)
- Clostridium botulinum (strain Loch Maree / Type A3): hisS (B1L097)
- Clostridium botulinum (strain Okra / Type B1): hisS (B1IMD8)
- Clostridium kluyveri (strain ATCC 8527 / DSM 555 / NBRC 12016 / NCIMB 10680 / K1): hisS (A5N1Y9)
- Clostridium kluyveri (strain NBRC 12016): hisS (B9E5P3)
- Clostridium novyi (strain NT): hisS (A0PZW9)
- Clostridium perfringens (strain 13 / Type A): hisS (Q8XJ27)
- Clostridium perfringens (strain ATCC 13124 / DSM 756 / JCM 1290 / NCIMB 6125 / NCTC 8237 / Type A): hisS (Q0TP27)
- Clostridium perfringens (strain SM101 / Type A): hisS (Q0SRP7)
- Clostridium tetani (strain Massachusetts / E88): hisS (Q892X7)
- Colwellia psychrerythraea (strain 34H / ATCC BAA-681) (Vibrio psychroerythus): hisS (Q47WC1)
- Corynebacterium diphtheriae (strain ATCC 700971 / NCTC 13129 / Biotype gravis): hisS (P60914)
- Corynebacterium efficiens (strain DSM 44549 / YS-314 / AJ 12310 / JCM 11189 / NBRC 100395): hisS (Q8FPL5)
- Corynebacterium glutamicum (strain ATCC 13032 / DSM 20300 / JCM 1318 / BCRC 11384 / CCUG 27702 / LMG 3730 / NBRC 12168 / NCIMB 10025 / NRRL B-2784 / 534): hisS (Q8NQ07)
- Corynebacterium jeikeium (strain K411): hisS (Q4JVE8)
- Corynebacterium kroppenstedtii (strain DSM 44385 / JCM 11950 / CIP 105744 / CCUG 35717): hisS (C4LIW5)
- Corynebacterium urealyticum (strain ATCC 43042 / DSM 7109): hisS (B1VDK9)
- Coxiella burnetii (strain CbuG_Q212) (Coxiella burnetii (strain Q212)): hisS (B6IZN1)
- Coxiella burnetii (strain CbuK_Q154) (Coxiella burnetii (strain Q154)): hisS (B6J7Q5)
- Coxiella burnetii (strain Dugway 5J108-111): hisS (A9KFU6)
- Coxiella burnetii (strain RSA 331 / Henzerling II): hisS (A9NDV9)
- Coxiella burnetii (strain RSA 493 / Nine Mile phase I): hisS (Q83C80)
- Crocosphaera subtropica (strain ATCC 51142 / BH68) (Cyanothece sp. (strain ATCC 51142)): hisS (B1WVZ0)
- Cupriavidus necator (strain ATCC 17699 / DSM 428 / KCTC 22496 / NCIMB 10442 / H16 / Stanier 337) (Ralstonia eutropha): hisS (Q0K963)
- Cupriavidus pinatubonensis (strain JMP 134 / LMG 1197) (Cupriavidus necator (strain JMP 134)): hisS (Q46ZI4)
- Cupriavidus taiwanensis (strain DSM 17343 / BCRC 17206 / CCUG 44338 / CIP 107171 / LMG 19424 / R1) (Ralstonia taiwanensis (strain LMG 19424)): hisS (B3R1K1)
- Cutibacterium acnes (strain DSM 16379 / KPA171202) (Propionibacterium acnes): hisS (Q6A8J7)
- Cyanothece sp. (strain PCC 7425 / ATCC 29141): hisS (B8HMM0)
- Cytophaga hutchinsonii (strain ATCC 33406 / DSM 1761 / CIP 103989 / NBRC 15051 / NCIMB 9469 / D465): hisS (Q11RN9)
- Danio rerio (Zebrafish) (Brachydanio rerio): hars (E9QI36)
- Dechloromonas aromatica (strain RCB): hisS (Q47BR7)
- Dehalococcoides mccartyi (strain ATCC BAA-2100 / JCM 16839 / KCTC 5957 / BAV1): hisS (A5FSR7)
- Dehalococcoides mccartyi (strain ATCC BAA-2266 / KCTC 15142 / 195) (Dehalococcoides ethenogenes (strain 195)): hisS (Q3ZAI8)
- Dehalococcoides mccartyi (strain CBDB1): hisS (Q3ZWB6)
- Deinococcus deserti (strain DSM 17065 / CIP 109153 / LMG 22923 / VCD115): hisS (C1CV35)
- Deinococcus geothermalis (strain DSM 11300 / CIP 105573 / AG-3a): hisS (Q1IZB5)
- Deinococcus radiodurans (strain ATCC 13939 / DSM 20539 / JCM 16871 / CCUG 27074 / LMG 4051 / NBRC 15346 / NCIMB 9279 / VKM B-1422 / R1): hisS (Q9RUN5)
- Desulfatibacillum aliphaticivorans: hisS (B8FKS7)
- Desulfitobacterium hafniense (strain DSM 10664 / DCB-2): hisS (B8FQR7)
- Desulfitobacterium hafniense (strain Y51): hisS (Q24US1)
- Desulforamulus reducens (strain ATCC BAA-1160 / DSM 100696 / MI-1) (Desulfotomaculum reducens): hisS (A4J2J1)
- Desulforapulum autotrophicum (strain ATCC 43914 / DSM 3382 / VKM B-1955 / HRM2) (Desulfobacterium autotrophicum): hisS (C0QFI0)
- Desulforudis audaxviator (strain MP104C): hisS (B1I363)
- Desulfosudis oleivorans (strain DSM 6200 / JCM 39069 / Hxd3) (Desulfococcus oleovorans): hisS (A8ZUR6)
- Desulfotalea psychrophila (strain LSv54 / DSM 12343): hisS (Q6AQS3)
- Dictyoglomus thermophilum (strain ATCC 35947 / DSM 3960 / H-6-12): hisS (B5YDT1)
- Dictyoglomus turgidum (strain DSM 6724 / Z-1310): hisS (B8E1C1)
- Dictyostelium discoideum (Social amoeba): hisS (Q86AS6), mhisS (Q55D12)
- Dinoroseobacter shibae (strain DSM 16493 / NCIMB 14021 / DFL 12): hisS (A8LKA5)
- Ectopseudomonas mendocina (strain ymp) (Pseudomonas mendocina): hisS (A4XY31)
- Edwardsiella ictaluri (strain 93-146): hisS (C5BET0)
- Ehrlichia canis (strain Jake): hisS (Q3YRB1)
- Ehrlichia chaffeensis (strain ATCC CRL-10679 / Arkansas): hisS (Q2GHH1)
- Ehrlichia ruminantium (strain Gardel): hisS (Q5FG57)
- Ehrlichia ruminantium (strain Welgevonden): hisS (Q5HAI0)
- Ehrlichia sennetsu (strain ATCC VR-367 / Miyayama) (Neorickettsia sennetsu): hisS (Q2GCZ0)
- Elusimicrobium minutum (strain Pei191): hisS (B2KBC0)
- Encephalitozoon cuniculi (strain GB-M1) (Microsporidian parasite): ECU06_0620 (Q8SRR3)
- Endomicrobium trichonymphae: hisS (B1H0I8)
- Enterobacter sp. (strain 638): hisS (A4WD92)
- Enterococcus faecalis (strain ATCC 700802 / V583): hisS (Q833I1)
- Erwinia tasmaniensis (strain DSM 17950 / CFBP 7177 / CIP 109463 / NCPPB 4357 / Et1/99): hisS (B2VE90)
- Erythrobacter litoralis (strain HTCC2594): hisS (Q2N5U7)
- Escherichia coli (strain 55989 / EAEC): hisS (B7LCQ4)
- Escherichia coli (strain ATCC 8739 / DSM 1576 / NBRC 3972 / NCIMB 8545 / WDCM 00012 / Crooks): hisS (B1IWE7)
- Escherichia coli (strain K12 / DH10B): hisS (B1XAY9)
- Escherichia coli (strain K12 / MC4100 / BW2952): hisS (C4ZX89)
- Escherichia coli (strain K12): hisS (P60906)
- Escherichia coli (strain SE11): hisS (B6I586)
- Escherichia coli (strain SMS-3-5 / SECEC): hisS (B1LNG9)
- Escherichia coli (strain UTI89 / UPEC): hisS (Q1R8L9)
- Escherichia coli O127:H6 (strain E2348/69 / EPEC): hisS (B7UGW0)
- Escherichia coli O139:H28 (strain E24377A / ETEC): hisS (A7ZPV7)
- Escherichia coli O157:H7: hisS (P60908)
- Escherichia coli O157:H7 (strain EC4115 / EHEC): hisS (B5Z0Y3)
- Escherichia coli O17:K52:H18 (strain UMN026 / ExPEC): hisS (B7N6A2)
- Escherichia coli O1:K1 / APEC: hisS (A1AE52)
- Escherichia coli O45:K1 (strain S88 / ExPEC): hisS (B7MHZ9)
- Escherichia coli O6:H1 (strain CFT073 / ATCC 700928 / UPEC): hisS (P60907)
- Escherichia coli O6:K15:H31 (strain 536 / UPEC): hisS (Q0TEX1)
- Escherichia coli O7:K1 (strain IAI39 / ExPEC): hisS (B7NRG4)
- Escherichia coli O8 (strain IAI1): hisS (B7M7L8)
- Escherichia coli O81 (strain ED1a): hisS (B7MYE9)
- Escherichia coli O9:H4 (strain HS): hisS (A8A320)
- Escherichia fergusonii (strain ATCC 35469 / DSM 13698 / CCUG 18766 / IAM 14443 / JCM 21226 / LMG 7866 / NBRC 102419 / NCTC 12128 / CDC 0568-73): hisS (B7LKC4)
- Exiguobacterium sp. (strain ATCC BAA-1283 / AT1b): hisS (C4L534)
- Fervidobacterium nodosum (strain ATCC 35602 / DSM 5306 / Rt17-B1): hisS (A7HN13)
- Finegoldia magna (strain ATCC 29328 / DSM 20472 / WAL 2508) (Peptostreptococcus magnus): hisS (B0S168)
- Flavobacterium johnsoniae (strain ATCC 17061 / DSM 2064 / JCM 8514 / BCRC 14874 / CCUG 350202 / NBRC 14942 / NCIMB 11054 / UW101) (Cytophaga johnsonae): hisS (A5F9R5)
- Francisella philomiragia subsp. philomiragia (strain ATCC 25017 / CCUG 19701 / FSC 153 / O#319-036): hisS (B0TWR5)
- Francisella tularensis subsp. holarctica (strain FTNF002-00 / FTA): hisS (A7NEI6)
- Francisella tularensis subsp. holarctica (strain LVS): hisS (Q2A1H0)
- Francisella tularensis subsp. holarctica (strain OSU18): hisS (Q0BK72)
- Francisella tularensis subsp. mediasiatica (strain FSC147): hisS (B2SEW9)
- Francisella tularensis subsp. novicida (strain ATCC 15482 / CCUG 33449 / U112): hisS (A0Q8F1)
- Francisella tularensis subsp. tularensis (strain FSC 198): hisS (Q14K18)
- Francisella tularensis subsp. tularensis (strain SCHU S4 / Schu 4): hisS (Q5NIL5)
- Francisella tularensis subsp. tularensis (strain WY96-3418): hisS (A4IW12)
- Fusobacterium nucleatum subsp. nucleatum (strain ATCC 25586 / DSM 15643 / BCRC 10681 / CIP 101130 / JCM 8532 / KCTC 2640 / LMG 13131 / VPI 4355): hisS (Q8RGJ5)
- Geobacillus kaustophilus (strain HTA426): hisS (Q5KWS8)
- Geobacillus sp. (strain WCH70): hisS (C5D510)
- Geobacillus thermodenitrificans (strain NG80-2): hisS (A4IR95)
- Geobacter metallireducens (strain ATCC 53774 / DSM 7210 / GS-15): hisS (Q39UD2)
- Geobacter sulfurreducens (strain ATCC 51573 / DSM 12127 / PCA): hisS (P60915)
- Gloeobacter violaceus (strain ATCC 29082 / PCC 7421): hisS (Q7NHH9)
- Gloeothece citriformis (strain PCC 7424) (Cyanothece sp. (strain PCC 7424)): hisS (B7KFP0)
- Gluconacetobacter diazotrophicus (strain ATCC 49037 / DSM 5601 / CCUG 37298 / CIP 103539 / LMG 7603 / PAl5): hisS (A9HJ49)
- Gluconobacter oxydans (strain 621H) (Gluconobacter suboxydans): hisS (Q5FUR8)
- Gracilaria tenuistipitata var. liui (Red alga): hisS (Q6B910)
- Haemophilus ducreyi (strain 35000HP / ATCC 700724): hisS (Q7VME1)
- Haemophilus influenzae (strain 86-028NP): hisS (Q4QNH3)
- Haemophilus influenzae (strain ATCC 51907 / DSM 11121 / KW20 / Rd): hisS (P43823)
- Haemophilus influenzae (strain PittEE): hisS (A5UAB7)
- Haemophilus influenzae (strain PittGG): hisS (A5UGH2)
- Halalkalibacterium halodurans (strain ATCC BAA-125 / DSM 18197 / FERM 7344 / JCM 9153 / C-125) (Bacillus halodurans): hisS (Q9KDG2)
- Haloarcula marismortui (strain ATCC 43049 / DSM 3752 / JCM 8966 / VKM B-1809) (Halobacterium marismortui): hisS (Q5UXW4)
- Halobacterium salinarum (strain ATCC 29341 / DSM 671 / R1): hisS (B0R6V2)
- Halobacterium salinarum (strain ATCC 700922 / JCM 11081 / NRC-1) (Halobacterium halobium): hisS (Q9HNP5)
- Haloquadratum walsbyi (strain DSM 16790 / HBSQ001): hisS (Q18DQ2)
- Halorhodospira halophila (strain DSM 244 / SL1) (Ectothiorhodospira halophila (strain DSM 244 / SL1)): hisS (A1WXZ0)
- Halorubrum lacusprofundi (strain ATCC 49239 / DSM 5036 / JCM 8891 / ACAM 34): hisS (B9LRS2)
- Halothermothrix orenii (strain H 168 / OCM 544 / DSM 9562): hisS (B8CXE6)
- Helicobacter acinonychis (strain Sheeba): hisS (Q17VP5)
- Helicobacter hepaticus (strain ATCC 51449 / 3B1): hisS (Q7VF68)
- Helicobacter pylori (strain ATCC 700392 / 26695) (Campylobacter pylori): hisS (P56455)
- Helicobacter pylori (strain DSM 105292 / G27): hisS (B5Z8I6)
- Helicobacter pylori (strain HPAG1): hisS (Q1CS74)
- Helicobacter pylori (strain J99 / ATCC 700824) (Campylobacter pylori J99): hisS (Q9ZK27)
- Helicobacter pylori (strain P12): hisS (B6JN30)
- Helicobacter pylori (strain Shi470): hisS (B2UUV2)
- Heliobacterium modesticaldum (strain ATCC 51547 / Ice1): hisS (B0TF88)
- Histophilus somni (strain 129Pt) (Haemophilus somnus): hisS (Q0I2E8)
- Histophilus somni (strain 2336) (Haemophilus somnus): hisS (B0USG9)
- Homo sapiens (Human): HARS1 (P12081), HARS2 (P49590)
- Hydrogenovibrio crunogenus (strain DSM 25203 / XCL-2) (Thiomicrospira crunogena): hisS (Q31I05)
- Idiomarina loihiensis (strain ATCC BAA-735 / DSM 15497 / L2-TR): hisS (Q5QYB0)
- Jannaschia sp. (strain CCS1): hisS (Q28TV0)
- Klebsiella variicola (strain 342) (Klebsiella pneumoniae): hisS (B5XNL6)
- Korarchaeum cryptofilum (strain OPF8): hisS (B1L6B4)
- Koribacter versatilis (strain Ellin345): hisS (Q1ISE2)
- Lachnoclostridium phytofermentans (strain ATCC 700394 / DSM 18823 / ISDg) (Clostridium phytofermentans): hisS (A9KIA5)
- Lacticaseibacillus casei (strain BL23) (Lactobacillus casei): hisS (B3WEM3)
- Lacticaseibacillus paracasei (strain ATCC 334 / BCRC 17002 / CCUG 31169 / CIP 107868 / KCTC 3260 / NRRL B-441) (Lactobacillus paracasei): hisS (Q038S0)
- Lactiplantibacillus plantarum (strain ATCC BAA-793 / NCIMB 8826 / WCFS1) (Lactobacillus plantarum): hisS (Q88VQ7)
- Lactobacillus acidophilus (strain ATCC 700396 / NCK56 / N2 / NCFM): hisS (Q5FKI5)
- Lactobacillus delbrueckii subsp. bulgaricus (strain ATCC 11842 / DSM 20081 / BCRC 10696 / JCM 1002 / NBRC 13953 / NCIMB 11778 / NCTC 12712 / WDCM 00102 / Lb 14): hisS (Q1GAG8)
- Lactobacillus delbrueckii subsp. bulgaricus (strain ATCC BAA-365 / Lb-18): hisS (Q04AV4)
- Lactobacillus gasseri (strain ATCC 33323 / DSM 20243 / BCRC 14619 / CIP 102991 / JCM 1131 / KCTC 3163 / NCIMB 11718 / NCTC 13722 / AM63): hisS (Q043X4)
- Lactobacillus helveticus (strain DPC 4571): hisS (A8YUZ9)
- Lactobacillus johnsonii (strain CNCM I-12250 / La1 / NCC 533): hisS (P60916)
- Lactococcus lactis subsp. cremoris (strain MG1363): hisS (A2RN96)
- Lactococcus lactis subsp. cremoris (strain SK11): hisS (Q02WI8)
- Lactococcus lactis subsp. lactis (strain IL1403) (Streptococcus lactis): hisS (Q9CE78)
- Laribacter hongkongensis (strain HLHK9): hisS (C1DD44)
- Latilactobacillus sakei subsp. sakei (strain 23K) (Lactobacillus sakei subsp. sakei): hisS (Q38XB7)
- Legionella pneumophila (strain Lens): hisS (Q5WWH1)
- Legionella pneumophila (strain Paris): hisS (Q5X519)
- Legionella pneumophila subsp. pneumophila (strain Philadelphia 1 / ATCC 33152 / DSM 7513): hisS (Q5ZV96)
- Leifsonia xyli subsp. xyli (strain CTCB07): hisS (Q6ADR4)
- Leptospira biflexa serovar Patoc (strain Patoc 1 / ATCC 23582 / Paris): hisS (B0SQQ4)
- Leptospira biflexa serovar Patoc (strain Patoc 1 / Ames): hisS (B0SH39)
- Leptospira borgpetersenii serovar Hardjo-bovis (strain JB197): hisS (Q04WC4)
- Leptospira borgpetersenii serovar Hardjo-bovis (strain L550): hisS (Q04X87)
- Leptospira interrogans serogroup Icterohaemorrhagiae serovar Lai (strain 56601): hisS (Q8F9Y3)
- Leptospira interrogans serogroup Icterohaemorrhagiae serovar copenhageni (strain Fiocruz L1-130): hisS (P62371)
- Levilactobacillus brevis (strain ATCC 367 / BCRC 12310 / CIP 105137 / JCM 1170 / LMG 11437 / NCIMB 947 / NCTC 947) (Lactobacillus brevis): hisS (Q03SE4)
- Ligilactobacillus salivarius (strain UCC118) (Lactobacillus salivarius): hisS (Q1WTV0)
- Limosilactobacillus fermentum (strain NBRC 3956 / LMG 18251) (Lactobacillus fermentum): hisS (B2GBY6)
- Listeria innocua serovar 6a (strain ATCC BAA-680 / CLIP 11262): hisS (Q92BJ3)
- Listeria monocytogenes serotype 4b (strain F2365): hisS (Q71ZF0)
- Listeria monocytogenes serovar 1/2a (strain ATCC BAA-679 / EGD-e): hisS (Q8Y708)
- Lysinibacillus sphaericus (strain C3-41): hisS (B1HV72)
- Macrococcoides caseolyticum (strain JCSC5402) (Macrococcus caseolyticus): hisS (B9E707)
- Malacoplasma penetrans (strain HF-2) (Mycoplasma penetrans): hisS (Q8EWB8)
- Mannheimia succiniciproducens (strain KCTC 0769BP / MBEL55E): hisS (Q65R83)
- Maridesulfovibrio salexigens (strain ATCC 14822 / DSM 2638 / NCIMB 8403 / VKM B-1763) (Desulfovibrio salexigens): hisS (C6BVJ9)
- Marinomonas sp. (strain MWYL1): hisS (A6VV07)
- Mesocricetus auratus (Golden hamster): HARS1 (P07178)
- Mesomycoplasma hyopneumoniae (strain 232) (Mycoplasma hyopneumoniae): hisS (Q601R3)
- Mesomycoplasma hyopneumoniae (strain 7448) (Mycoplasma hyopneumoniae): hisS (Q4A8C3)
- Mesomycoplasma hyopneumoniae (strain J / ATCC 25934 / NCTC 10110) (Mycoplasma hyopneumoniae): hisS (Q4AA96)
- Mesoplasma florum (strain ATCC 33453 / NBRC 100688 / NCTC 11704 / L1) (Acholeplasma florum): hisS (Q6F199)
- Mesorhizobium japonicum (strain LMG 29417 / CECT 9101 / MAFF 303099) (Mesorhizobium loti (strain MAFF 303099)): hisS (Q987T0)
- Metallosphaera sedula (strain ATCC 51363 / DSM 5348 / JCM 9185 / NBRC 15509 / TH2): hisS (A4YJ03)
- Methanocaldococcus jannaschii (strain ATCC 43067 / DSM 2661 / JAL-1 / JCM 10045 / NBRC 100440) (Methanococcus jannaschii): hisS (Q58406)
- Methanococcus aeolicus (strain ATCC BAA-1280 / DSM 17508 / OCM 812 / Nankai-3): hisS (A6UT01)
- Methanococcus maripaludis (strain C5 / ATCC BAA-1333): hisS (A4G0V7)
- Methanococcus maripaludis (strain C6 / ATCC BAA-1332): hisS (A9A947)
- Methanococcus maripaludis (strain C7 / ATCC BAA-1331): hisS (A6VHK3)
